klhl41b (ZFIN:ZDB-GENE-030131-9875)
GO-CAM causal activity model. Organism: Danio rerio.

Annotated activities:
- klhl41b acts causally upstream of or within skeletal muscle fiber development [mutant phenotype: PMID 24268659]
- klhl41b acts causally upstream of or within sarcomere organization [genetic interaction: PMID 24268659]